Causal activity model. Organism: Mus musculus.

1. metallopeptidase activity
   occurs in: plasma membrane
   part of: signaling receptor ligand precursor processing
   is causally upstream of, positive effect (+) step 2 (Ereg receptor ligand activity)
2. receptor ligand activity, enabled by Ereg [sequence orthology: PMID 9556621]
   occurs in: extracellular region [PMID 9556621]
   part of: ERBB4-ERBB4 signaling pathway [PMID 9556621]
   directly positively regulates (+) step 3 (Erbb4 transmembrane receptor protein tyrosine kinase activity) [sequence orthology: PMID 9556621]
3. transmembrane receptor protein tyrosine kinase activity, enabled by Erbb4 [direct assay: PMID 9556621]
   occurs in: plasma membrane [PMID 9556621]
   part of: ERBB4-ERBB4 signaling pathway [PMID 9556621]

Gene products: Erbb4, Ereg

Model: ERBB4-ERBB4 signaling pathway 4 (Mouse)
Sourced from: gomodel:R-HSA-1236394